Tyrosinase (gene TYR, UniProt P14679, HMDBP00087, locus 11q14-q21); also called LB24-AB, Monophenol monooxygenase, SK29-AB, Tumor rejection antigen AB

Organism: Homo sapiens
EC: 1.14.18.1
Location: Melanosome membrane; Single-pass type I membrane protein
General function: Involved in oxidoreductase activity
Specific function: This is a copper-containing oxidase that functions in the formation of pigments such as melanins and other polyphenolic compounds. Catalyzes the rate-limiting conversions of tyrosine to DOPA, DOPA to DOPA-quinone and possibly 5,6-dihydroxyindole to indole-5,6 quinone.
Domains: Tyrosinase (PF00264)

Reactions:
reaction R00731 (experimental data)
reaction R02078 (experimental data)
reaction R02363 (experimental data)
reaction R02383 (experimental data)
reaction R04693 (experimental data)
reaction R04884 (experimental data)

Pathways:
Alkaptonuria (SMP00169); Disulfiram Action Pathway (SMP00429); Dopamine beta-hydroxylase deficiency (SMP00498); Hawkinsinuria (SMP00190); Melanogenesis (map04916); Monoamine oxidase-a deficiency (MAO-A) (SMP00533); Riboflavin Metabolism (SMP00070); Riboflavin metabolism (map00740); Tyrosine metabolism (map00350); Tyrosine metabolism (map00350); Tyrosinemia Type I (SMP00218); Tyrosinemia, transient, of the newborn (SMP00494)

Associated metabolites:
Quinone; Water; Oxygen; Hydroquinone; 5,6-Dihydroxyindole; Dopaquinone; Indole-5,6-quinone; L-Dopa; L-Dopachrome; L-Tyrosine; Copper; Tetrahydrobiopterin (PMID 7826365); Dihydrobiopterin (PMID 15555584); DL-Dopa; NAD; NADH; Carbon dioxide; 4-Hydroxycinnamic acid; cis-Caffeic acid; (S)-3-Hydroxy-N-methylcoclaurine; Azelaic acid (PMID 2114832, 2963038, 4004885, 448162); Monobenzone (PMID 19159217); Mimosine (PMID 15577244, 16750372, 3094574, 6234942); Tyramine; Hydrogen Ion; Dopamine; (S)-N-Methylcoclaurine

Gene Ontology:
Biological process: melanin biosynthetic process from tyrosine; cell proliferation; visual perception; thymus development; eye pigment biosynthetic process
Cellular component: melanosome; Golgi-associated vesicle; melanosome membrane; perinuclear region of cytoplasm; lysosome; integral to membrane
Function: oxidoreductase activity; catalytic activity
Molecular function: monophenol monooxygenase activity; protein homodimerization activity; protein heterodimerization activity; copper ion binding
Process: metabolic process

References:
PMID 15489334, PMID 17081065, PMID 1903356, PMID 2823263, PMID 2499655, PMID 1711223, PMID 8340755, PMID 11153699, PMID 2480811, PMID 2504160, PMID 11214319, PMID 8477259, PMID 10094567, PMID 12643545, PMID 2342539, PMID 1970634, PMID 1903591, PMID 1642278, PMID 1899321, PMID 1900309, PMID 1943686, PMID 1487241, PMID 7902671, PMID 8128955, PMID 7955413, PMID 8644824, PMID 9158138, PMID 9259202, PMID 10671066, PMID 10987646, PMID 10571953, PMID 11295837, PMID 11858948, PMID 15146472, PMID 17999355, PMID 17952075